alpha-D-galactose (Homo sapiens): relations recorded in HumanCyc
The pairs below are inferred automatically from reactions and complexes. Any citations are for those, not for the pair itself.

alpha-D-galactose is produced from alpha-D-galactoside; stachyose.